MNXR192957: reaction in the MetaNetX namespace

Reaction: (2S)-4-(prop-1-en-1-yl)-2,3-dihydro-1H-pyrrole-2-carboxylate = (2S)-4-propylidene-2,3-dihydropyrrole-2-carboxylate + H(+)
Mass and charge balanced.
Compounds:
- (2S)-4-(prop-1-en-1-yl)-2,3-dihydro-1H-pyrrole-2-carboxylate (MNXM1132239; metacycM:CPD-22824), C8H11NO2, charge 0, SMILES C/C=C/C1=C[NH2+][C@H](C(=O)[O-])C1
- (2S)-4-propylidene-2,3-dihydropyrrole-2-carboxylate (MNXM1132240; metacycM:CPD-22825), C8H10NO2, charge -1, SMILES CC/C=C1\C=N[C@H](C(=O)[O-])C1
- H(+) (MNXM1; mnx:PROTON), H, charge 1, SMILES [H+]

The same reaction in each source database:
- MetaCyc RXN-21206: (2S)-4-(prop-1-en-1-yl)-2,3-dihydro-1H-pyrrole-2-carboxylate => (2S)-4-propylidene-2,3-dihydropyrrole-2-carboxylate + H+
